bromoxynil nitrilase
Rhea reaction RHEA:22100

Enzyme classification: EC 3.5.5.6, bromoxynil nitrilase
Equation: 3,5-dibromo-4-hydroxybenzonitrile + 2 H2O = 3,5-dibromo-4-hydroxybenzoate + NH4(+)
Participants:
- 3,5-dibromo-4-hydroxybenzonitrile [3,5-dibromo-4-oxidobenzonitrile(1−)]: CHEBI:58046; formula C7H2Br2NO, charge -1; SMILES N#Cc1cc(Br)c([O-])c(Br)c1
- 2 x H2O [water]: CHEBI:15377; formula H2O, charge 0; SMILES O
- 3,5-dibromo-4-hydroxybenzoate [3,5-dibromo-4-oxidobenzoate(2−)]: CHEBI:57274; formula C7H2Br2O3, charge -2; SMILES O=C([O-])c1cc(Br)c([O-])c(Br)c1
- NH4(+) [ammonium]: CHEBI:28938; formula H4N, charge 1; SMILES [NH4+]
Reaction SMILES (left to right): N#CC1=CC(Br)=C([O-])C(Br)=C1.[H]O[H].[H]O[H]>>O=C([O-])C1=CC(Br)=C([O-])C(Br)=C1.[H][N+]([H])([H])[H]
Status: approved, chemically balanced.
Gene Ontology function: GO:0018761 bromoxynil nitrilase activity
Cross-references: MetaCyc 3.5.5.6-RXN; KEGG R04349

Literature: PMID:2834373
